1,1-diethyl-2-hydroxy-2-nitrosohydrazine
Rattus, Comparative Toxicogenomics Database, MeSH C084012

Interactions in context:
- 1,1-diethyl-2-hydroxy-2-nitrosohydrazine inhibits the reaction [Cadmium binds to MT1A protein] (PMID 8924612)
